Microangiopathy, Diabetic
Organism: Homo sapiens
Source: DisGeNet, disease

Members (16):
- ADCY3, ADCY8, AGER, ALB, ASS1, CASP3, CREM, FASLG, HMOX1, HP, MTHFR, NOS3, RELA, SERPINF1, THBS1, THBS2